Dclre1c: innate immunity interactions
Curated in InnateDB. Organism: Mus musculus.

- Dclre1c interacts with Cebpd (physical association; Dclre1c dna). chromatin immunoprecipitation array, macrophage, bone marrow, PMID 19270711